A human gene variant entry

## Variations
mutations; OmimVar: 114105

## Networks
Calcium signaling (nt06528)

## Diseases
Arthrogryposis, cleft palate, craniosynostosis, and impaired intellectual development (H02641)

Name of this variant: PPP3CA gain-of-function mutation
KEGG variant 5530v2, Homo sapiens
Type: Gain of function
Gene: PPP3CA  protein phosphatase 3 catalytic subunit alpha isoform 1

## References
Mizuguchi T et al. Loss-of-function and gain-of-function mutations in PPP3CA cause two distinct disorders. Hum Mol Genet 27:1421-1433 (2018) doi:10.1093/hmg/ddy052
